TRPV4: pathway-derived functional interactions
Reactome functional interaction network. Organism: Homo sapiens.

TRPV4 inhibits (-) and is acted on by [activation, inhibition] KCNQ3, KCNQ5.
TRPV4 is functionally linked, without direction, to [same complex, same reaction] CALM3.
TRPV4 is functionally linked, without direction, to [same reaction] PRKG1, PRKG2.